Pathway: selenocysteinyl-tRNA(Sec) biosynthesis
Organism: Salmonella gallinarum (strain 287/91 / NCTC 13346)

Class: Aminoacyl-tRNA biosynthesis

Sub-pathway: L-seryl-tRNA(Sec) from L-serine and tRNA(Sec)
Step 1 of 1: Serine--tRNA ligase, gene serS (SG0906), UniProt B5R8I1, EC 6.1.1.11
  tRNA(Ser) + L-serine + ATP = L-seryl-tRNA(Ser) + AMP + diphosphate + H(+) [RHEA:12292]
  tRNA(Sec) + L-serine + ATP = L-seryl-tRNA(Sec) + AMP + diphosphate + H(+) [RHEA:42580]
  Location: Cytoplasm
  Evidence for the pathway: by sequence model

Sub-pathway: selenocysteinyl-tRNA(Sec) from L-seryl-tRNA(Sec) (bacterial route)
Step 1 of 1: L-seryl-tRNA(Sec) selenium transferase, gene selA (SG3747), UniProt B5RGJ4, EC 2.9.1.1
  L-seryl-tRNA(Sec) + selenophosphate + H(+) = L-selenocysteinyl-tRNA(Sec) + phosphate [RHEA:22728]
  Cofactors: pyridoxal 5'-phosphate
  Location: Cytoplasm
  Function: Converts seryl-tRNA(Sec) to selenocysteinyl-tRNA(Sec) required for selenoprotein biosynthesis.
  Evidence for the pathway: by sequence model
